A biochemical reaction

Equation
4,4'-Diaponeurosporen-4-al + Reduced acceptor + Oxygen <=> 4,4'-Diaponeurosporenic acid + Acceptor + H2O

Compounds
H2O (C00001, H2O)
Oxygen (C00007, O2)
Acceptor (C00028)
Reduced acceptor (C00030)
4,4'-Diaponeurosporenic acid (C16146, C30H40O2)
4,4'-Diaponeurosporen-4-al (C19839, C30H40O)

Substrate-product pairs
4,4'-Diaponeurosporenic acid / 4,4'-Diaponeurosporen-4-al (RC00254)

Pathways
Carotenoid biosynthesis (map00906)

Modules
Staphyloxanthin biosynthesis, farnesyl-PP => staphyloxanthin (M01038)

This reaction is 4,4'-diaponeurosporen-4-al,AH2:oxygen 4-oxidoreductase.
KEGG reaction R09728

Enzymes
(EC 1.2.99.-)

Orthologs
4,4'-diapolycopenoate synthase / 4,4'-diaponeurosporenal dehydrogenase (crtNc, aldH, K25072)
diapolycopene oxygenase (crtP, K10210)

References
Kim SH and Lee PC. Functional expression and extension of staphylococcal staphyloxanthin biosynthetic pathway in Escherichia coli. J Biol Chem 287:21575-83 (2012) PMID:22535955
